# Slc48a1
Organism: Mus musculus
Protein name: Heme transporter HRG1

Ligands in cell-cell communication lists:
Heme: listed by MEBOCOST; metabolite transporter; PMID 18418376